Oxymetazoline
Arion lusitanicus, Comparative Toxicogenomics Database, MeSH D010109

Effects on cell and tissue processes:
- Oxymetazoline results in increased positive regulation of mucus secretion, in Body Regions (PMID 21132841)
